alkaline phosphatase
Rhea reaction RHEA:15017

Enzyme classification: EC 3.1.3.1, alkaline phosphatase; EC 3.1.3.2, acid phosphatase
Equation: a phosphate monoester + H2O = an alcohol + phosphate
Left side:
- a phosphate monoester [phosphate monoester dianion]: CHEBI:67140; formula O4PR, charge -2; SMILES *OP(=O)([O-])[O-]
- H2O [water]: CHEBI:15377; formula H2O, charge 0; SMILES O
Right side:
- an alcohol [alcohol]: CHEBI:30879; formula HOR, charge 0; SMILES *O
- phosphate [hydrogenphosphate]: CHEBI:43474; formula HO4P, charge -2; SMILES O=P([O-])([O-])O
Reaction SMILES (left to right): *OP(=O)([O-])[O-].[H]O[H]>>*O.O=P([O-])([O-])O
Status: approved, chemically balanced.
Cross-references: EcoCyc ACID-PHOSPHATASE-RXN; MetaCyc ACID-PHOSPHATASE-RXN; EcoCyc ALKAPHOSPHA-RXN; MetaCyc ALKAPHOSPHA-RXN; Reactome R-HSA-8878787.3; KEGG R00626
General form of 5 reaction(s):
- a 2'-deoxyribonucleoside 3'-phosphate + H2O = a 2'-deoxyribonucleoside + phosphate (RHEA:10092)
- a ribonucleoside 3'-phosphate + H2O = a ribonucleoside + phosphate (RHEA:10144)
- a nucleoside 5'-phosphate + H2O = a nucleoside + phosphate (RHEA:22140)
- dihydroxyacetone phosphate + H2O = dihydroxyacetone + phosphate (RHEA:51728)
- 5'-pGpA(2'-5') + H2O = 5'-GpA(2'-5') + phosphate (RHEA:78343)

Enzymes curated in Swiss-Prot (155 proteins, 72 organisms):
- Bos taurus (Bovine): ACP3, Prostatic acid phosphatase (A6H730; by similarity); ACP5, Tartrate-resistant acid phosphatase type 5 (E1B8A0; experimental; PMID:8394126); ALPL, Alkaline phosphatase, tissue-nonspecific isozyme (P09487; physiological direction left-to-right; by similarity); ACP1, Low molecular weight phosphotyrosine protein phosphatase (P11064; physiological direction left-to-right; curator inference; PMID:8319676); ALPI, Intestinal-type alkaline phosphatase (P19111; by similarity); ACP2, Lysosomal acid phosphatase (Q0P5F0)
- Caenorhabditis elegans: pho-10, Putative acid phosphatase 10 (Q09448); pho-11, Putative acid phosphatase 11 (Q09451); F26C11.1, Putative acid phosphatase F26C11.1 (Q09549); pho-5, Putative acid phosphatase 5 (Q10944); pho-1, Intestinal acid phosphatase (Q19076; experimental; PMID:15733671, PMID:1652526); acp-1, Putative acid phosphatase 1 (Q23534)
- Deinagkistrodon acutus (Hundred-pace snake) (Agkistrodon acutus): Alkaline phosphatase (P86348; experimental)
- Drosophila melanogaster (Fruit fly): primo-1, Low molecular weight phosphotyrosine protein phosphatase 1 (P82890); primo-2, Low molecular weight phosphotyrosine protein phosphatase 2 (P82891; physiological direction left-to-right; experimental; PMID:10675607); Alp4, Alkaline phosphatase 4 (Q24238; by sequence model)
- Elizabethkingia meningoseptica (Chryseobacterium meningosepticum): pafA, Alkaline phosphatase PafA (Q9KJX5; experimental; PMID:11577161)
- Escherichia coli (strain K12): phoA, Alkaline phosphatase (P00634; by sequence model); aphA, Class B acid phosphatase (P0AE22; experimental; PMID:12777773, PMID:16297670, PMID:18845157, PMID:9011040)
- Felis catus (Cat) (Felis silvestris catus): ALPL, Alkaline phosphatase, tissue-nonspecific isozyme (Q29486; physiological direction left-to-right; experimental; PMID:7574682)
- Gadus morhua (Atlantic cod): Alkaline phosphatase (P83456; experimental; PMID:12941638)
- Gallus gallus (Chicken): ACP1, Low molecular weight phosphotyrosine protein phosphatase (Q5ZKG5); ALPL, Alkaline phosphatase, tissue-nonspecific isozyme (Q92058; physiological direction left-to-right; experimental; PMID:20026305)
- Glycine max (Soybean) (Glycine hispida): PAP, Purple acid phosphatase (Q09131; experimental; PMID:10510276, PMID:16668896)
- Homo sapiens (Human): ALPL, Alkaline phosphatase, tissue-nonspecific isozyme (P05186; physiological direction left-to-right; experimental; PMID:12162492, PMID:2220817, PMID:23039266, PMID:23688511, PMID:25775211, PMID:25982064, PMID:33821301); ALPP, Alkaline phosphatase, placental type (P05187; physiological direction left-to-right; experimental; PMID:1939159, PMID:25775211); ALPI, Intestinal-type alkaline phosphatase (P09923; by similarity); ALPG, Alkaline phosphatase, germ cell type (P10696; experimental; PMID:1939159); ACP2, Lysosomal acid phosphatase (P11117; experimental; PMID:6090300, PMID:3191910); ACP5, Tartrate-resistant acid phosphatase type 5 (P13686; experimental; PMID:1477968, PMID:15950921, PMID:2775236); ACP3, Prostatic acid phosphatase (P15309; experimental; PMID:10506173, PMID:15280042, PMID:8132635, PMID:9584846); ACP1, Low molecular weight phosphotyrosine protein phosphatase (P24666; physiological direction left-to-right; curator inference; PMID:10336608, PMID:9705307); ACP7, Acid phosphatase type 7 (Q6ZNF0; by similarity)
- Ipomoea batatas (Sweet potato) (Convolvulus batatas): PAP2, Purple acid phosphatase 2 (Q9SDZ9; experimental; PMID:10510276); PAP1, Purple acid phosphatase 1 (Q9SE00; experimental; PMID:10510276)
- Morganella morganii (Proteus morganii): phoC, Major phosphate-irrepressible acid phosphatase (P28581); aphA, Class B acid phosphatase (Q59544; experimental; PMID:7894706)
- Mus musculus (Mouse): Alpl, Alkaline phosphatase, tissue-nonspecific isozyme (P09242; physiological direction left-to-right; experimental; PMID:19874193, PMID:23942722, PMID:29174347); Acp2, Lysosomal acid phosphatase (P24638; curator inference; PMID:15503243); Iap, Intestinal-type alkaline phosphatase (P24822; by similarity); Alpg, Alkaline phosphatase, germ cell type (P24823; by sequence model); Acp5, Tartrate-resistant acid phosphatase type 5 (Q05117; experimental; PMID:22158965); Acp7, Acid phosphatase type 7 (Q8BX37; by similarity); Acp3, Prostatic acid phosphatase (Q8CE08; by similarity); Acp1, Low molecular weight phosphotyrosine protein phosphatase (Q9D358; physiological direction left-to-right; by similarity)
- Mycobacterium tuberculosis (strain ATCC 25618 / H37Rv): sapM, Phosphatidylinositol-3-phosphatase (O53361; experimental; PMID:11073936); gpm2, Acid phosphatase (Q6MWZ7; experimental; PMID:16672613)
- Phaseolus vulgaris (Kidney bean) (French bean): Fe(3+)-Zn(2+) purple acid phosphatase (P80366; experimental; PMID:12054466, PMID:22943065)
- Plasmodium falciparum (isolate 3D7): GAP50, Glideosome-associated protein 50 (Q8I2X3; experimental; PMID:20070315)
- Pseudomonas aeruginosa (strain ATCC 15692 / DSM 22644 / CIP 104116 / JCM 14847 / LMG 12228 / 1C / PRS 101 / PAO1): lapA, Alkaline phosphatase L (P35482; experimental; PMID:8454193); phoA, Alkaline phosphatase H (P35483; by sequence model)
- Rattus norvegicus (Rat): Alpl, Alkaline phosphatase, tissue-nonspecific isozyme (P08289; physiological direction left-to-right; curator inference; PMID:2895632); Alpi, Intestinal-type alkaline phosphatase 1 (P15693; experimental; PMID:2155025, PMID:24076154); Acp2, Lysosomal acid phosphatase (P20611; by similarity); Acp3, Prostatic acid phosphatase (P20646; experimental; PMID:8077215); Acp5, Tartrate-resistant acid phosphatase type 5 (P29288; experimental; PMID:10493912, PMID:11560512, PMID:15929988, PMID:19854170, PMID:8195113); Acp1, Low molecular weight phosphotyrosine protein phosphatase (P41498; physiological direction left-to-right; by similarity); Intestinal-type alkaline phosphatase 2 (P51740; by similarity)
- Saccharomyces cerevisiae (strain ATCC 204508 / S288c) (Baker's yeast): PHO5, Repressible acid phosphatase (P00635; experimental; PMID:3537710, PMID:6300772); PHO8, Repressible alkaline phosphatase (P11491; experimental; PMID:16484724); PHO3, Constitutive acid phosphatase (P24031); PHO11, Acid phosphatase PHO11 (P35842); PHO12, Acid phosphatase PHO12 (P38693); LTP1, Low molecular weight phosphotyrosine protein phosphatase (P40347; experimental; PMID:7629177); DIA3, Probable acid phosphatase DIA3 (P52290)
- Salmonella typhi: aphA, Class B acid phosphatase (O08430; experimental; PMID:25848029); phoN, Non-specific acid phosphatase (Q934J6)
- Salmonella typhimurium: aphA, Class B acid phosphatase (Q540U1; experimental; PMID:14501135, PMID:17570338)
- Salmonella typhimurium (strain LT2 / SGSC1412 / ATCC 700720): phoN, Non-specific acid phosphatase (P26976); aphA, Class B acid phosphatase (P58683; experimental; PMID:3049613, PMID:6256351)
- Schizophyllum commune (Split gill fungus): Acid phosphatase (B3EWC6; experimental; PMID:23322529)
- Solanum lycopersicum (Tomato) (Lycopersicon esculentum): APS1, Acid phosphatase 1 (P27061); Purple acid phosphatase isozyme LeSAP2 (P83379; experimental; PMID:12473124); Purple acid phosphatase isozyme LeSAP1 (P83380; experimental; PMID:12473124)
- Sphingomonas sp: phoK, Alkaline phosphatase PhoK (A1YYW7; experimental; PMID:18641147, PMID:21829507)
- Synechococcus elongatus (strain ATCC 33912 / PCC 7942 / FACHB-805) (Anacystis nidulans R2): phoV, Alkaline phosphatase PhoV (Q55320; experimental; PMID:8574398)
- Zymomonas mobilis subsp. mobilis (strain ATCC 31821 / ZM4 / CP4): phoC, Acid phosphatase (P14924); phoD, Alkaline phosphatase PhoD (Q5NNZ8; experimental; PMID:7875572)
- Actinobacillus succinogenes (strain ATCC 55618 / DSM 22257 / CCUG 43843 / 130Z): aphA, Class B acid phosphatase (A6VP72; by similarity)
- Aggregatibacter actinomycetemcomitans serotype C (strain D11S-1) (Actinobacillus actinomycetemcomitans): aphA, Class B acid phosphatase (C9R7B6; by similarity)
- Apis mellifera (Honeybee): Venom acid phosphatase Acph-1 (Q5BLY5)
- Arabidopsis thaliana (Mouse-ear cress): PAP25, Purple acid phosphatase 25 (O23244); PAP13, Purple acid phosphatase 13 (O48840); PAP12, Fe(3+)-Zn(2+) purple acid phosphatase 12 (Q38924); PAP23, Purple acid phosphatase 23 (Q6TPH1); PAP3, Purple acid phosphatase 3 (Q8H129); PAP22, Purple acid phosphatase 22 (Q8S340); PAP7, Purple acid phosphatase 7 (Q8S341); PAP4, Purple acid phosphatase 4 (Q8VYU7); PAP8, Purple acid phosphatase 8 (Q8VYZ2); PAP26, Bifunctional purple acid phosphatase 26 (Q949Y3); PAP6, Purple acid phosphatase 6 (Q9C510); PAP5, Purple acid phosphatase 5 (Q9C927); PAP18, Purple acid phosphatase 18 (Q9LJU7); PAP19, Purple acid phosphatase 19 (Q9LX83); PAP21, Purple acid phosphatase 21 (Q9LXI4); PAP20, Probable purple acid phosphatase 20 (Q9LXI7); PAP17, Purple acid phosphatase 17 (Q9SCX8); PAP15, Purple acid phosphatase 15 (Q9SFU3); PAP11, Purple acid phosphatase 11 (Q9SI18); PAP10, Purple acid phosphatase 10 (Q9SIV9)
- Aspergillus ficuum: aphA, Acid phosphatase (Q12546)
- Aspergillus fumigatus (strain ATCC MYA-4609 / CBS 101355 / FGSC A1100 / Af293) (Neosartorya fumigata): phoA, Acid phosphatase (Q8X176)
- Aspergillus niger: pacA, Phosphate-repressible acid phosphatase (P20584); phoA, Acid phosphatase (P34724)
- Bacillus subtilis (strain 168): phoB, Alkaline phosphatase 3 (P19405; by sequence model); phoA, Alkaline phosphatase 4 (P19406; by sequence model); phoD, Alkaline phosphatase D (P42251)
- Bombyx mori (Silk moth): Alp-m, Membrane-bound alkaline phosphatase (P29523; by sequence model)
- Caenorhabditis briggsae: acp-1, Putative acid phosphatase 1 (Q619N4)
- Citrobacter rodentium (strain ICC168) (Citrobacter freundii biotype 4280): aphA, Class B acid phosphatase (D2TRT2; by similarity)
- Cryphonectria parasitica (strain ATCC 38755 / EP155): APHA, Acid phosphatase A (A0A9P5CTI1; by similarity)
- Danio rerio (Zebrafish) (Brachydanio rerio): acp7, Acid phosphatase type 7 (A5D6U8; by similarity)
- Dictyostelium discoideum (Social amoeba): DDB_G0284755, Probable acid phosphatase DDB_G0284755 (Q54P71); DDB_G0284753, Probable acid phosphatase DDB_G0284753 (Q54P72); acp1, Low molecular weight phosphotyrosine protein phosphatase (Q55GW2)
- Edwardsiella ictaluri (strain 93-146): aphA, Class B acid phosphatase (C5BC46; by similarity)
- Enterobacter lignolyticus (strain SCF1): aphA, Class B acid phosphatase (E3G2D1; by similarity)
- Enterobacter sp. (strain 638): aphA, Class B acid phosphatase (A4W5G8; by similarity)
- Escherichia fergusonii (strain ATCC 35469 / DSM 13698 / CCUG 18766 / IAM 14443 / JCM 21226 / LMG 7866 / NBRC 102419 / NCTC 12128 / CDC 0568-73): phoA, Alkaline phosphatase (P21948; by sequence model)
- Haemophilus influenzae (strain ATCC 51907 / DSM 11121 / KW20 / Rd): aphA, Class B acid phosphatase (P44009; by similarity)
- Haemophilus parainfluenzae (strain T3T1): aphA, Class B acid phosphatase (E1W3A7; by similarity)
- Klebsiella variicola (strain 342) (Klebsiella pneumoniae): aphA, Class B acid phosphatase (B5XXX7; by similarity)
- Kluyveromyces lactis (strain ATCC 8585 / CBS 2359 / DSM 70799 / NBRC 1267 / NRRL Y-1140 / WM37) (Yeast) (Candida sphaerica): KLLA0B14839g, Probable acid phosphatase (P08540); PHO5, Repressible acid phosphatase (P52289)
- Komagataella pastoris (Yeast) (Pichia pastoris): PHO1, Acid phosphatase PHO1 (P52291)
- Lysobacter enzymogenes: phoA, Alkaline phosphatase (Q05205)
- Macaca fascicularis (Crab-eating macaque) (Cynomolgus monkey): ACP2, Lysosomal acid phosphatase (Q4R5N9; by similarity)
- Marinomonas sp. (strain MWYL1): aphA, Class B acid phosphatase (A6W230; by similarity)
- Oryctolagus cuniculus (Rabbit): ACP5, Tartrate-resistant acid phosphatase type 5 (O97860; by similarity)
- Penicillium chrysogenum (Penicillium notatum): PHOA, Phosphate-repressible acid phosphatase (P37274)
- Pongo abelii (Sumatran orangutan) (Pongo pygmaeus abelii): ACP2, Lysosomal acid phosphatase (Q5NVF6; by similarity); ACP1, Low molecular weight phosphotyrosine protein phosphatase (Q5REM7; physiological direction left-to-right; by similarity)
- Prevotella intermedia: Alkaline phosphatase (P81800)
- Proteus mirabilis: aphA, Class B acid phosphatase (P56527; by similarity)
- Proteus mirabilis (strain HI4320): aphA, Class B acid phosphatase (B4ET41; by similarity)
- Providencia stuartii: phoN, Non-specific acid phosphatase (P26975)
- Pseudomonas aeruginosa: phoA2, Alkaline phosphatase L (K4LAH1; by similarity)
- Pseudomonas aeruginosa (strain UCBPP-PA14): phoA2, Alkaline phosphatase L (Q02HI0; by similarity); phoA, Alkaline phosphatase H (Q02QC9; by sequence model)
- Rahnella sp. (strain Y9602): aphA, Class B acid phosphatase (E8XMF0; by similarity)
- Salmonella arizonae (strain ATCC BAA-731 / CDC346-86 / RSK2980): aphA, Class B acid phosphatase (A9MGN4; by similarity)
- Schizosaccharomyces pombe (strain 972 / ATCC 24843) (Fission yeast): SPBC14F5.13c, Alkaline phosphatase (O60109; by sequence model); SPBC21H7.03c, Thiamine-repressible acid phosphatase SPBC21H7.03c (O60172; by similarity); pho1, Acid phosphatase (P08091; curator inference; PMID:3005272, PMID:39660919); stp1, Low molecular weight phosphotyrosine protein phosphatase (P41893); pho4, Thiamine-repressible acid phosphatase pho4 (Q01682; curator inference; PMID:39660919)
- Serratia marcescens: phoA, Alkaline phosphatase (P19147; by sequence model)
- Shigella flexneri: aphA, Class B acid phosphatase (P0AE23; by similarity)
- Sus scrofa (Pig): ACP5, Tartrate-resistant acid phosphatase type 5 (P09889; by similarity); ACP1, Low molecular weight phosphotyrosine protein phosphatase (P81693; physiological direction left-to-right; by similarity)
- Xenopus laevis (African clawed frog): acp2, Lysosomal acid phosphatase (B1H1P9; by similarity); acp4, Testicular acid phosphatase homolog (Q3KQG9)
- Xenorhabdus bovienii (strain SS-2004) (Xenorhabdus nematophila subsp. bovienii): aphA, Class B acid phosphatase (D3UWV6; by similarity)
- Yarrowia lipolytica (strain CLIB 122 / E 150) (Yeast) (Candida lipolytica): PHO2, Acid phosphatase (P30887)

Literature: PMID:10506173, PMID:14269306, PMID:24076154, PMID:3537710, PMID:6300772, PMID:15280042, PMID:13890304, PMID:2155025, PMID:16484724, PMID:4970479, PMID:23807634
